Up Regulation, FAS leads to Increased, De Novo FA synthesis
Key event relationship 492, AOP-Wiki
Upstream event: Up Regulation, FAS
Downstream event: Increased, De Novo FA synthesis

Part of:
- NR1I3 (CAR) suppression leading to hepatic steatosis (AOP 58)